Nono: innate immunity interactions
Curated in InnateDB. Organism: Mus musculus.

Nono interacts with Sfpi1 (physical association). pull down, PMID 8626664; anti tag coimmunoprecipitation, fibroblast, kidney, PMID 8626664
Nono physically interacts with Sfpi1 (physical interaction). pull down, PMID 8626664
Pin1 physically interacts with Nono (physical interaction). coimmunoprecipitation, epithelial cell, cervical cancer cell line, PMID 15701524